MNXR134018: membrane alanyl aminopeptidase

Reaction: L-lysine + Phe-Tyr = Lys-Phe-Tyr + H2O
Not balanced or not checked.
EC numbers: 3.4.11.2 (membrane alanyl aminopeptidase)

The same reaction in each source database:
- SABIO-RK 9808: H2O + Lys-Phe-Tyr = Lysine + Phe-Tyr
